Ligand: CBR1
Organism: Homo sapiens
Protein name: Carbonyl reductase [NADPH] 1

Receptors in cell-cell communication lists:
- PTGFR (Prostaglandin F2-alpha receptor): listed by OmniPath ligrecextra; PMID 34949672, 21508345